MetaCyc pathway class: Cardiolipin Biosynthesis

ModelSEED biochemistry holds 39 reactions in this class.

Broader classes: Phospholipid Biosynthesis; Fatty Acid and Lipid Biosynthesis

Pathways whose reactions all fall in this class (5):
- cardiolipin and phosphatidylethanolamine biosynthesis (Xanthomonas) (29 reactions)
- cardiolipin biosynthesis I (9 reactions)
- cardiolipin biosynthesis II (9 reactions)
- cardiolipin biosynthesis III (9 reactions)
- phosphatidylethanolamine biosynthesis I (27 reactions)